RHEA:45956: (9Z)-octadecenoyl-CoA(in) = (9Z)-octadecenoyl-CoA(out)

Left side:
- (9Z)-octadecenoyl-CoA [oleoyl-CoA(4−)] (inside): CHEBI:57387; formula C39H64N7O17P3S, charge -4; SMILES CCCCCCCC/C=C\CCCCCCCC(=O)SCCNC(=O)CCNC(=O)[C@H](O)C(C)(C)COP(=O)([O-])OP(=O)([O-])OC[C@H]1O[C@@H](n2cnc3c(N)ncnc32)[C@H](O)[C@@H]1OP(=O)([O-])[O-]
Right side:
- (9Z)-octadecenoyl-CoA [oleoyl-CoA(4−)] (outside): CHEBI:57387; formula C39H64N7O17P3S, charge -4; SMILES CCCCCCCC/C=C\CCCCCCCC(=O)SCCNC(=O)CCNC(=O)[C@H](O)C(C)(C)COP(=O)([O-])OP(=O)([O-])OC[C@H]1O[C@@H](n2cnc3c(N)ncnc32)[C@H](O)[C@@H]1OP(=O)([O-])[O-]
Reaction SMILES (left to right): CCCCCCCC/C=C\CCCCCCCC(=O)SCCNC(=O)CCNC(=O)[C@H](O)C(C)(C)COP(=O)([O-])OP(=O)([O-])OC[C@H]1O[C@@H](N2C=NC3=C2N=CN=C3N)[C@H](O)[C@@H]1OP(=O)([O-])[O-]>>CCCCCCCC/C=C\CCCCCCCC(=O)SCCNC(=O)CCNC(=O)[C@H](O)C(C)(C)COP(=O)([O-])OP(=O)([O-])OC[C@H]1O[C@@H](N2C=NC3=C2N=CN=C3N)[C@H](O)[C@@H]1OP(=O)([O-])[O-]
Status: approved, transport across a membrane, chemically balanced.

Enzymes curated in Swiss-Prot (1 proteins, 1 organisms):
- Dictyostelium discoideum (Social amoeba): abcD1, ABC transporter D family member 1 (Q54W19; physiological direction right-to-left; by similarity)

Literature: PMID:18757502
